Pathway figure: Targeting the Intrinsic Apoptosis Pathway: A Window of Opportunity for Prostate Cancer
Paper: Targeting the Intrinsic Apoptosis Pathway: A Window of Opportunity for Prostate Cancer. Daniel Westaby, et al. Cancers (Basel). 2022 Jan;14(1):51. PMC8750516, F1
Candidate Homo sapiens genes, from OCR of the figure and alias matching: BID, BAX, BAD, HRK, BIK, BMF

Caption: The intrinsic apoptosis pathway is tightly regulated by pro- and anti-apoptotic BCL-2 proteins which interact on the mitochondrial outer membrane. Pro-apoptotic BCL-2 proteins can be subcategorized as BH3-only ‘activators’ (BIM, BID, PUMA), BH3-only ‘sensitizers’ (BAD, NOXA, HRK, BIK, BMF) and pore-forming ‘effectors’ (BAK, BAX). Counteracting these are anti-apoptotic/pro-survival BCL-2 proteins including MCL-1, BCL-2, BCL-XL which sequester pro-apoptotic BCL-2 family members. BH3-only ‘activators’ promote apoptosis by directly engaging and activating BAX/BAK, as well as sequestering anti-apoptotic BCL-2 proteins. BH3-only ‘sensitizers’ are unable to directly engage BAX/BAX and primarily function by sequestering anti-apoptotic members. The induction of BH3-only proteins in response to cell death stimuli can trigger BAX/BAK homo-oligomerization, the formation of macropores, mitochondrial outer membrane permeabilization (MOMP), the release of cytochrome c and caspase driven apoptotic cell death.
